hsa-miR-188
Organism: Homo sapiens
Identifier: MIMAT0000457

Regulation collected from pathway and interaction resources:
1. RELA (Transcription factor p65) represses transcription of hsa-miR-188 [TransmiR; PMID 25378159]